Kinetic measurements of one enzymatic reaction
Trypanosoma brucei: trypanothione synthase (EC 6.3.1.9), tryS (Q8IEX1). Source: Dissecting the catalytic mechanism of Trypanosoma brucei trypanothione synthetase by kinetic analysis and computational modeling (PMID 23814051).
  forward direction

Reaction: Reduced glutathione + Enzyme-Glutathione-Phosphate-Glutathionylspermidine complex <-> Enzyme-Glutathione-Phosphate-Glutathionylspermidine-Glutathione complex (SABIO-RK)